Pathway: lipoprotein biosynthesis (signal peptide cleavage)
Organism: Acinetobacter baumannii (strain AB307-0294)

Class: Protein modification

Member: Lipoprotein signal peptidase, gene lspA (ABBFA_003491), UniProt B7H305, EC 3.4.23.36
  Release of signal peptides from bacterial membrane prolipoproteins. Hydrolyzes -Xaa-Yaa-Zaa-|-(S,diacylglyceryl)Cys-, in which Xaa is hydrophobic (preferably Leu), and Yaa (Ala or Ser) and Zaa (Gly or Ala) have small, neutral side chains.
  Location: Cell inner membrane; Multi-pass membrane protein
  Function: This protein specifically catalyzes the removal of signal peptides from prolipoproteins.
  Evidence for the pathway: by sequence model
